Reactions and enzymes of one metabolic pathway
- thioglucosidase (EC 3.2.1.147) [Arabidopsis thaliana TGG4, TGG5, TGG6, TGG2, TGG1, TGG3]: glucobrassicin + H2O = (indol-3-yl)-N-(sulfonatooxy)methanimidothioate + D-glucopyranose + H+
   note: natural substrates
   ids: MetaCyc RXN-1444
-  (EC 1.14.13.M51): glucobrassicin + dioxygen + reduced [NADPH-hemoprotein reductase] = 4-hydroxyglucobrassicin + oxidized [NADPH-hemoprotein reductase] + H2O
   note: This is an unbalanced reaction found in |CITS: [Grubb03]|.; natural substrates, generic, protein
   ids: MetaCyc RXN-2162
-  (EC 2.1.1): S-adenosyl-L-methionine + 4-hydroxyglucobrassicin = 4-methoxyglucobrassicin + S-adenosyl-L-homocysteine + H+
   note: This is an unbalanced reaction found in |CITS: [Grubb03]|.; natural substrates
   ids: MetaCyc RXN-2163
-  (EC 2.5.1): 4-methoxy-3-indolylmethylisothiocyanate + glutathione = (glutathion-S-yl)-4-methoxy-3-indolylmethylisothiocyanate
   note: natural substrates
   ids: MetaCyc RXNQT-4361
- glutathione transferase (EC 2.5.1.18) [Homo sapiens GSTT2, GSTA1, GSTA2, GSTA3, GSTA4, GSTA5, GSTK1, GSTM1, GSTM2, GSTM3, GSTM4, GSTM5; Mus musculus Gsta1, Gsta2, Gsta3, Gsta4, Gstk1, Gstm1, Gstm2, Gstm3, Gstm4, Gstm5, Gstm6, Gstm7; Saccharomyces cerevisiae S288C GRX1, GRX2, GTT1, GTT2, GTO1, ECM4, GTO3; Escherichia coli K-12 gstA, gstB, yfcF; Arabidopsis thaliana DHAR1, DHAR2, DHAR3, DHAR4, P42769, GSTF2, GSTF3, GSTF4, GSTF5, GSTF6, GSTF7, GSTF8]: indolylmethylisothiocyanate + glutathione = indol-3-ylmethylisothiocyanate-glutathione
   note: natural substrates
   ids: MetaCyc RXNQT-4363
- no enzyme assigned: (indol-3-yl)-N-(sulfonatooxy)methanimidothioate = indolylmethylisothiocyanate + sulfate
   note: natural substrates
   ids: MetaCyc RXNQT-4350
- thioglucosidase (EC 3.2.1.147) [Arabidopsis thaliana TGG4, TGG5, TGG6, TGG2, TGG1, TGG3]: 4-methoxyglucobrassicin + H2O = 4-methoxy-3-indolylmethyl glucosinolate aglycone + D-glucopyranose + H+
   note: natural substrates
   ids: MetaCyc RXNQT-4359
- no enzyme assigned: (glutathion-S-yl)-4-methoxy-3-indolylmethylisothiocyanate + H2O = 4-methoxy-3-indolylmethylamine + raphanusamate + L-glutamate + glycine
   note: natural substrates
   ids: MetaCyc RXNQT-4362
- glutathione-S-conjugate glycine hydrolase (EC 3.4.17.25): indol-3-ylmethylisothiocyanate-glutathione + H2O = indol-3-ylmethylisothiocyanate-[gamma-Glu-Cys} + glycine
   note: natural substrates
   ids: MetaCyc RXN-19576
- no enzyme assigned: 4-methoxy-3-indolylmethyl glucosinolate aglycone = 4-methoxy-3-indolylmethylisothiocyanate + sulfate
   note: natural substrates
   ids: MetaCyc RXNQT-4360
- glutathione gamma-glutamate hydrolase (EC 3.4.19.13) [Homo sapiens GGT1, GGT3P, GGT5, GGT6, GGT7; Mus musculus Ggt1, Ggt5, Ggt6, Ggt7; Saccharomyces cerevisiae S288C ECM38; Escherichia coli K-12 ggt; Arabidopsis thaliana GGT1, GGT2, GGT3; Bacillus subtilis subsp. subtilis str. 168 ggt, ywrD]: indol-3-ylmethylisothiocyanate-[gamma-Glu-Cys} + H2O = indol-3-ylmethylisothiocyanate-L-cysteine + L-glutamate
   note: Hydrolysis of a γ-glutamyl bond.  A lysosomal or secreted, thiol-dependent peptidase, most active at acidic pH. Commonly studied with folylpoly-γ-glutamate as substrate, with which the initial cleavage may release glutamate or poly-γ-glutamate of two or more residues, according to the species of origin of the enzyme. Final products are pteroyl-α-glutamate (folic acid) and free glutamate.  Highly specific for the γ-glutamyl bond, but not for the C-terminal amino acid (leaving group). Action on γ-glutamyl bonds is independent of an N-terminal pteroyl moiety, but it is not known whether an N-terminal γ-Glu residue can be hydrolysed. Type example of peptidase family C26. Formerly EC 3.4.22.12; natural substrates
   ids: MetaCyc RXN-19574
- no enzyme assigned: indol-3-ylmethylisothiocyanate-L-cysteine = 3-(aminomethyl)indole + raphanusamate
   note: natural substrates
   ids: MetaCyc RXNQT-4364
Gene names in square brackets are Swiss-Prot proteins with that EC number.

Pathway: indole glucosinolate activation (intact plant cell) (MetaCyc pathway; reactions matched in BKMS-react)